Adam3 (MGI:MGI:102518)
Organism: Mus musculus
Type: Gene Ontology causal activity model

Annotated activities:
- Adam3 acts causally upstream of or within regulation of mRNA processing [PMID 19129510]
- Adam3 acts causally upstream of or within binding of sperm to zona pellucida [PMID 32529245]
- Adam3 acts causally upstream of or within positive regulation of gene expression [PMID 19129510]
- Adam3 acts causally upstream of or within single fertilization [PMID 22621904]
- Adam3 has protein binding; input Pdcl; occurs in testis [PMID 22357757]
- Adam3 has protein binding; input Ly6k [PMID 24501175]
Other statements:
- Adam3 (located in cell surface (part of sperm)) [PMID 24501175]
- Adam3 (located in cell surface) [PMID 15194697]
- Adam3 (located in membrane raft) [PMID 15194697]
- Adam3 (part of protein-containing complex) [PMID 19129510]